Organism: Escherichia coli O17:K52:H18 (strain UMN026 / ExPEC)

Member: Undecaprenyl phosphate-alpha-4-amino-4-deoxy-L-arabinose arabinosyl transferase, gene arnT (ECUMN_2599), UniProt B7N5M2, EC 2.4.2.43
  4-amino-4-deoxy-alpha-L-arabinopyranosyl di-trans,octa-cis-undecaprenyl phosphate + lipid IVA = lipid IIA + di-trans,octa-cis-undecaprenyl phosphate.
  Location: Cell inner membrane; Multi-pass membrane protein
  Function: Catalyzes the transfer of the L-Ara4N moiety of the glycolipid undecaprenyl phosphate-alpha-L-Ara4N to lipid A. The modified arabinose is attached to lipid A and is required for resistance to polymyxin and cationic antimicrobial peptides.
  Evidence for the pathway: by sequence model

Pathway: 4-amino-4-deoxy-beta-L-arabinose-lipid A biosynthesis (lipopolysaccharide metabolism) in Escherichia coli O17:K52:H18 (strain UMN026 / ExPEC).
